GRM6: pathway-derived functional interactions
Reactome functional interaction network. Organism: Homo sapiens.

- GRM6 is acted on by [catalysis] GRK1, GRK2, GRK3, GRK4, GRK5, GRK6, GRK7.
- GRM6 is functionally linked, without direction, to [same complex, shared input] ARRB1, ARRB2, GNAI1, GNAI2, GNAI3, GNAO1, GNAT3, GNB1, GNG10, GNG12, GNG13, GNG2, GNG3, GNG4, GNG5, GNG7, GNG8, GNGT1, GNGT2.
- GRM6 is inhibited by (-) [inhibition] GPSM1, GPSM3.